CMP-3-deoxy-D-manno-octulosonate biosynthesis in Pseudomonas savastanoi pv. phaseolicola (strain 1448A / Race 6) (Pseudomonas syringae pv. phaseolicola (strain 1448A / Race 6))

Class: Nucleotide-sugar biosynthesis

Sub-pathway: CMP-3-deoxy-D-manno-octulosonate from 3-deoxy-D-manno-octulosonate and CTP
Step 1 of 1: 3-deoxy-manno-octulosonate cytidylyltransferase, gene kdsB (PSPPH_1630), UniProt Q48L52, EC 2.7.7.38
  3-deoxy-alpha-D-manno-oct-2-ulosonate + CTP = CMP-3-deoxy-beta-D-manno-octulosonate + diphosphate [RHEA:23448]
  Location: Cytoplasm
  Function: Activates KDO (a required 8-carbon sugar) for incorporation into bacterial lipopolysaccharide in Gram-negative bacteria.
  Evidence for the pathway: by sequence model
